G10595 (cpd29786) in ModelSEED biochemistry

Formed in:
- Dolichyl phosphate D-mannose + G00006 <=> Dolichyl phosphate + G10595 (rxn31303, EC 2.4.1.-)
Consumed in:
- Dolichyl phosphate D-mannose + G10595 <=> Dolichyl phosphate + G10596 (rxn31304, EC 2.4.1.-)